Pathway: protein lipoylation via endogenous pathway
Organism: Hyphomonas neptunium (strain ATCC 15444)

Class: Protein modification

Sub-pathway: protein N(6)-(lipoyl)lysine from octanoyl-[acyl-carrier-protein]
Step 1 of 2: Octanoyltransferase, gene lipB (HNE_1062), UniProt Q0C3A9, EC 2.3.1.181
  octanoyl-[ACP] + L-lysyl-[protein] = N(6)-octanoyl-L-lysyl-[protein] + holo-[ACP] + H(+) [RHEA:17665]
  Location: Cytoplasm
  Evidence for the pathway: by sequence model
